MNXR201940: reaction in the MetaNetX namespace

Reaction: CTP [side 1] + dUMP [side 2] = CTP [side 2] + dUMP [side 1]
Mass and charge balanced. Transport between compartments.

The same reaction in each source database:
- Rhea 73595: dUMP(in) + CTP(out) = dUMP(out) + CTP(in)
